4-Deoxy-beta-D-gluc-4-enuronosyl-(1,3)-N-acetyl-D-galactosamine (cpd00958) in ModelSEED biochemistry

formula C14H20NO11, charge -1, mass 378.0; SMILES CC(=O)N[C@H]1C(O)O[C@H](CO)[C@H](O)[C@@H]1O[C@@H]1OC(C(=O)[O-])=C[C@H](O)[C@H]1O; InChIKey DLGJWSVWTWEWBJ-ZTVLJYEESA-M

Synonyms: 2-acetamido-2-deoxy-D-galactopyranos-3-O-yl 4-deoxy-alpha-L-threo-hex-4-enopyranuronate; 3-(4-deoxy-alpha-L-threo-hex-4-enopyranosyluronic acid)-2-acetamido-2-deoxy-D-galactose; 3-(4-deoxy-beta-D-gluc-4-enuronosyl)-N-acetyl-D-galactosamine; 3-O-(4-deoxy-alpha-L-threo-hex-4-enopyranosyluronate)-D-galactosamine anion; 4-deoxy-beta-D-gluc-4-enuronosyl-(1->3)-N-acetyl-D-galactosamine; 4-deoxy-delta4,5-beta-D-GlcAp-(1->3)-beta-D-GalNAc; beta-D-4-deoxy-delta4,5-GlcAp-(1->3)-beta-D-GalNAc; chondroitin disaccharide (unsulfated)

KEGG C01310; MetaCyc CPD-36; ChEBI 57850

Formed in:
- H2O + 4-Deoxy-beta-D-gluc-4-enuronosyl-(1,3)-N-acetyl-D-galactosamine 4-sulfate => Sulfate + H+ + 4-Deoxy-beta-D-gluc-4-enuronosyl-(1,3)-N-acetyl-D-galactosamine (rxn02511, EC 3.1.6.9)
- H2O + 4-Deoxy-beta-D-gluc-4-enuronosyl-(1,3)-N-acetyl-D-galactosamine 6-sulfate => Sulfate + H+ + 4-Deoxy-beta-D-gluc-4-enuronosyl-(1,3)-N-acetyl-D-galactosamine (rxn02512, EC 3.1.6.10)
- Hyaluronan <=> 4-Deoxy-beta-D-gluc-4-enuronosyl-(1,3)-N-acetyl-D-galactosamine (rxn19906, EC 4.2.2.1)
Consumed in:
- H2O + 4-Deoxy-beta-D-gluc-4-enuronosyl-(1,3)-N-acetyl-D-galactosamine <=> N-Acetyl-beta-D-galactosamine + 5-keto-4-deoxyuronate (rxn22505, EC 3.2.1.179)
- H2O + 4-Deoxy-beta-D-gluc-4-enuronosyl-(1,3)-N-acetyl-D-galactosamine => 5-Dehydro-4-deoxy-D-glucuronate + N-acetyl-D-galactosamine (rxn48322)